Curated chemical-gene interactions, Comparative Toxicogenomics Database
Organism: Mus musculus

Interactions in context:
- the compound inhibits the reaction [EPHX2 protein results in increased metabolism of stilbene oxide analog] (PMID 2043152)

Compound: 16 alpha,17-epoxyprogesterone (MeSH C028108)
